Reaction: 6,8a-Seco-6,8a-deoxy-5-oxoavermectin ''2b'' aglycone + NADPH + Oxygen <=> 5-Oxoavermectin ''2b'' aglycone + NADP+ + H2O
KEGG reaction R06468

## Equation
6,8a-Seco-6,8a-deoxy-5-oxoavermectin ''2b'' aglycone + NADPH + Oxygen <=> 5-Oxoavermectin ''2b'' aglycone + NADP+ + H2O

## Compounds
- H2O (C00001, H2O)
- NADPH (C00005, C21H30N7O17P3)
- NADP+ (C00006, C21H29N7O17P3)
- Oxygen (C00007, O2)
- 6,8a-Seco-6,8a-deoxy-5-oxoavermectin ''2b'' aglycone (C11953, C33H48O8)
- 5-Oxoavermectin ''2b'' aglycone (C11954, C33H46O9)

## Substrate-product pairs
- NADPH / NADP+ (RC00001)
- 6,8a-Seco-6,8a-deoxy-5-oxoavermectin ''2b'' aglycone / 5-Oxoavermectin ''2b'' aglycone (RC01527)

## Pathways
- Biosynthesis of 12-, 14- and 16-membered macrolides (map00522)

## Enzymes
- (EC 1.14.-.-)

## Orthologs
- cytochrome P450 hydroxylase (aveE, CYP171A, K14372)

## Comment
- cytochrome P450 hydroxylase,AveE
